Drug: Pseudoephedrine polistirex (USAN)
KEGG drug D05648
Also called: Pseudo-12 (TN)

## Efficacy
  Vasoconstrictor, Adrenergic receptor agonist

## Targets
  ADRA1
  ADRA2
  ADRB

## Pathways of the targets
  Neuroactive ligand-receptor interaction (hsa04080)
  Vascular smooth muscle contraction (hsa04270)

## Interactions
  Drug interaction

## Class
  Cardiovascular agent
  DG01456  Adrenergic receptor agonist

## Classification
  Anatomical Therapeutic Chemical (ATC) classification > R RESPIRATORY SYSTEM > R01 NASAL PREPARATIONS > R01B NASAL DECONGESTANTS FOR SYSTEMIC USE > R01BA Sympathomimetics > R01BA02 Pseudoephedrine
  Drug groups > Cardiovascular agent > DG01456  Adrenergic receptor agonist > DG01042  Pseudoephedrine
  Target-based classification of drugs > G Protein-coupled receptors > Rhodopsin family > Adrenaline > ADRA1
  Target-based classification of drugs > G Protein-coupled receptors > Rhodopsin family > Adrenaline > ADRA2
  Target-based classification of drugs > G Protein-coupled receptors > Rhodopsin family > Adrenaline > ADRB

## Comment
  ATC code: R01BA02
  Chemical structure group: DG01042
  Product (mixture): D11647<US>

## Cross-references
  PubChem: 47207310
